# IFIH1
Type: protein
Organism: Homo sapiens
Identifier: Q9BYX4
Protein name: Interferon-induced helicase C domain-containing protein 1

Curated causal relations that act on it:
Viral_dsRNA (stimulus) up-regulates IFIH1.
  Evidence (PMID 19052324; Homo sapiens): Initially, RIG-I and MDA5 sense dsRNA in the cytoplasm, produced as a by-product of RNA virus replication.Once one or both of these sensors are activated, they interact with a mitochondrial membrane protein called MAVS (mitochondrial antiviral) (also called IPS1, Cardif, and VISA). They signal to the mitochondrial membrane protein MAVS, which in turn activates the kinases TBK1 and IKKɛ.

PPP1CA (Serine/threonine-protein phosphatase PP1-alpha catalytic subunit) up-regulates the activity of IFIH1 by dephosphorylation at Ser88 (EALRRTGsPLAARYM).
  Evidence (PMID 23499489; Homo sapiens, HEK-293 cell): Exogenous PP1alpha or PP1gamma substantially decreased the S88 phosphorylation of Flag-MDA5 we identified PP1alpha and PP1gamma as primary phosphatases responsible for MDA5 and RIG-I dephosphorylation, leading to their activation.

PPP1CC (Serine/threonine-protein phosphatase PP1-gamma catalytic subunit) up-regulates the activity of IFIH1 by dephosphorylation at Ser88 (EALRRTGsPLAARYM).
  Evidence (PMID 25865883; Homo sapiens, HEK-293 cell): A recent study has revealed that PP1alpha and PP1gamma phosphatases are responsible for dephosphorylating MDA5 and are essential for its activation.  PP1gamma mediates dephosphorylation of MDA5 not only at Ser-88 but also at other Ser/Thr residues.
  Evidence (PMID 23499489; Homo sapiens): Exogenous PP1alpha or PP1gamma substantially decreased the S88 phosphorylation of Flag-MDA5 we identified PP1alpha and PP1gamma as primary phosphatases responsible for MDA5 and RIG-I dephosphorylation, leading to their activation.

TRIM65 (E3 ubiquitin-protein ligase TRIM65) up-regulates the activity of IFIH1 by ubiquitination at Lys743 (QWITENEkFAEVGVK).
  Evidence (PMID 28031478; Homo sapiens): These results indicate that TRIM65 promotes MDA5 ubiquitination at lysine 743, which is important for MDA5 activation.

Uridylate-specific endoribonuclease (Replicase polyprotein 1ab, Severe acute respiratory syndrome-related coronavirus) down-regulates the activity of IFIH1 (indirect).
  Evidence (PMID 28158275; Homo sapiens): Here we show that the coronavirus endonuclease (EndoU) activity is key to prevent early induction of double-stranded RNA (dsRNA) host cell responses. Replication of EndoU-deficient coronaviruses is greatly attenuated in vivo and severely restricted in primary cells even during the early phase of the infection. Collectively our results demonstrate that the coronavirus EndoU efficiently prevents simultaneous activation of host cell dsRNA sensors, such as Mda5, OAS and PKR. It is thus tempting to propose that viral dsRNA represents the natural substrate of the coronavirus EndoU. However, it remains to be determined which kind of viral dsRNA is cleaved by the EndoU or triggers Mda5, OAS, and PKR activation.

RIOK3 (Serine/threonine-protein kinase RIO3) down-regulates the activity of IFIH1 by phosphorylation at Ser828 (GRARADEsTYVLVAH).
  Evidence (PMID 25865883; Homo sapiens, HEK-293 cell): RIOK3 mediates phosphorylation of MDA5 Ser-828 RIOK3-mediated phosphorylation of MDA5 interferes with its assembly and attenuates the innate immune response

RNF125 (E3 ubiquitin-protein ligase RNF125) destabilizes IFIH1 by polyubiquitination.
  Evidence (PMID 17460044; Homo sapiens, HEK-293FT cell): Here, we found that RIG-I undergoes proteasomal degradation after conjugation to ubiquitin by RNF125. Further, RNF125 conjugates ubiquitin to MDA5, a family protein of RIG-I as well as IPS-1, which is also a downstream protein of RIG-I signaling that results in suppressing the functions of these proteins. Because RNF125 is enhanced by IFN, these functions constitute a negative regulatory loop circuit for IFN production.